Target: REL
Organism: Homo sapiens
Identifier: Q04864
Protein name: Proto-oncogene c-Rel

Regulation collected from pathway and interaction resources:
1. IKBKB (Inhibitor of nuclear factor kappa-B kinase subunit beta) activates REL [InnateDB, PhosphoSite, REACH, SIGNOR, Sparser, iPTMnet; PMID 16888014, 17072339, 19110719]
2. MAP3K8 (Mitogen-activated protein kinase kinase kinase 8) acts on REL [CancerCellMap, HPRD, NetPath, PhosphoPoint, SPIKE, Wang; PMID 14743216, 9950430, 17145710]
3. IKBKE (Inhibitor of nuclear factor kappa-B kinase subunit epsilon) activates REL [PhosphoPoint, SIGNOR; PMID 16888014]
4. MAPK8 (Mitogen-activated protein kinase 8) acts on REL [HPRD, Lit-BM-17, MPPI, PhosphoPoint; PMID 8621542]
5. NKRF (NF-kappa-B-repressing factor) inhibits REL [HPRD, SPIKE; PMID 10562553]
6. TBK1 (Serine/threonine-protein kinase TBK1) activates REL [InnateDB, KEGG, SIGNOR; PMID 16888014]
7. Signalling regulators without a cited paper, each acts on REL: CHUK [PhosphoSite, iPTMnet]
8. FOXP3 (Forkhead box protein P3) regulates transcription of REL [HTRIdb; PMID 20554955]
9. NOTCH1 (Neurogenic locus notch homolog protein 1) induces transcription of REL [TFactS; PMID 11591772]
10. RBPJ (Recombining binding protein suppressor of hairless) induces transcription of REL [TFactS; PMID 11591772]
11. SP1 (Transcription factor Sp1) regulates transcription of REL [FANTOM4, RegNetwork, TRED, DoRothEA confidence A; PMID 8666258]
12. Transcription factors without a cited paper, each regulates transcription of REL: E2F4 [JASPAR, PAZAR, RegNetwork, TRED, DoRothEA confidence A]; POU2F2 [HOCOMOCO, RegNetwork, TRED, DoRothEA confidence C]; SPI1 [FANTOM4, PAZAR, RegNetwork, TRED, DoRothEA confidence A]
13. hsa-miR-7-5p targets the mRNA of REL [miRTarBase; PMID 27203220]
14. Phosphorylation at Ser557 by CHUK [PhosphoSite]; IKBKB [PhosphoSite]
15. Binding partners, no direction known: BANP [HINT, HuRI, IntAct; PMID 26871637, 32296183]; CALM1 [HPRD, InnateDB; PMID 12556500]; CDKN2C [HINT, IntAct; PMID 25910212, 25416956, 31515488]; CGGBP1 [HuRI, IntAct; PMID 25416956, 29892012]; EFHC1 [HINT, HuRI, IntAct; PMID 25910212, 25416956, 31515488, 32296183]; EGLN3 [HINT, IntAct; PMID 26972000, 25416956]; ELF1 [HINT, HPRD, InnateDB; PMID 7862168, 9094628]; EP300 [BioGRID, HINT; PMID 21232847, 19948376, 24529102]; EXOSC1 [HuRI, IntAct; PMID 25416956, 31515488]; HSPA1A [InnateDB, SPIKE; PMID 9250404, 17145710]; HSPA8 [HPRD, SPIKE; PMID 2155506, 17145710]; LENG1 [HuRI, IntAct; PMID 30886144, 32296183]; NFKB1 [CancerCellMap, HINT, HPRD, InnateDB, IntAct, Macrophage, NetPath, SPIKE, Wang; PMID 15143182, 14743216, 33961781, 35271311, 17962807, 15818410, 9315679, 10497169, 14668329, 15145317, 15371334, 16285893, 16513645, 17072323, 17072327, 7867065, 9597130, 17145710]; NFKB2 [CancerCellMap, HINT, HPRD, InnateDB, IntAct, Macrophage, NetPath, SPIKE, Wang; PMID 14743216, 8152812, 33961781, 35271311, 17962807, 16108830, 17548614, 15371334, 16970925, 17303919, 15140884, 17145710]; NFKBIA [CancerCellMap, HINT, HPRD, InnateDB, IntAct, Lit-BM-17, Macrophage, NetPath, SPIKE, Wang; PMID 14743216, 12820969, 16226509, 16888014, 26496610, 33961781, 8887627, 10706725, 25759022, 26186194, 15145317, 15371334, 17145710]; NFKBIB [CancerCellMap, HINT, HPRD, InnateDB, IntAct, Macrophage, NetPath, SPIKE, Wang; PMID 14743216, 9135156, 16226509, 33961781, 8887627, 11571291, 15145317, 15371334, 17145710]; NFKBIE [BioGRID, CancerCellMap, HINT, HPRD, InnateDB, IntAct, Macrophage, NetPath, SPIKE, Wang; PMID 8415639, 14743216, 9135156, 33961781, 9315679, 10706725, 10497169, 15145317, 15371334, 16513645, 9405619, 9597130, 17145710]; NOTCH1 [HPRD, SPIKE; PMID 16319921]; PAPOLA [CancerCellMap, NetPath, SPIKE, Wang; PMID 14743216, 17145710]; PLEKHN1 [HuRI, IntAct; PMID 25416956, 31515488]; PPP4C [HPRD, Lit-BM-17; PMID 9837938]; PRKAA2 [HuRI, IntAct; PMID 30886144, 32296183]; PRKAB2 [HuRI, IntAct; PMID 24722188, 32296183]; REL [HINT, HPRD, NetPath; PMID 11967310, 17962807, 8139561, 14743216, 9950430]; RELA [CancerCellMap, HINT, HPRD, InnateDB, IntAct, Lit-BM-17, Macrophage, NetPath, SPIKE, Wang; PMID 1740106, 8152812, 10498867, 11967310, 15818410, 33961781, 35271311, 8139561, 23195252, 14743216, 26186194, 10754326, 11587641, 15145317, 15371334, 16285893, 16513645, 17303919, 7410453354, 8413215, 17145710]; RELB [HINT, InnateDB; PMID 12657634, 33961781]; TBP [HPRD, SPIKE; PMID 8413269, 16713569]; TNIP2 [CancerCellMap, HINT, HPRD, IntAct, NetPath, SPIKE; PMID 14743216, 33961781, 17145710]

Intercellular roles and location: intracellular
NetPath pathways: B cell receptor (BCR); Inhibitor of differentiation (ID); Interleukin-1 (IL-1); Leptin; T Cell Receptor (TCR); Tumor necrosis factor (TNF) alpha